Self-renewal pathway: Wnt/Beta-Catenin
Embryonic signature in breast cancers; Pluripotency roots of cancer stem cells. Abdullah Al-Dhfyan. Saudi Pharm J. 2013 Apr;21(2):229-232. PMC3744927, F1

Schematic illustration of self-renewal pathway: Wnt/β-Catenin.

Automatic matches of the figure's words to Homo sapiens gene names (unchecked): CTNNB1, WNT1, WNT2, WNT2B, WNT3, WNT3A, WNT4, WNT6, WNT7A, WNT7B, WNT8A, WNT8B, WNT9A, WNT9B, WNT10A, WNT10B, WNT11, WNT16, WNT5A, WNT5B, DVL1, DVL1P1, DVL2, DVL3, IFT81, FZD1, FZD10, FZD2, FZD3, FZD4, FZD5, FZD6, FZD7, FZD8, FZD9, CSNK1A1, KRT1, CSNK1A1L, APC, PROC, AXIN1, AXIN2, HNF4A
